Macrophage migration inhibitory factor (gene MIF, UniProt P80177, BMDBP00123)

Organism: Bos taurus
Type: enzyme
EC: 5.3.2.1, 5.3.3.12
General function: Involved in cytokine activity
Specific function: Pro-inflammatory cytokine. Involved in the innate immune response to bacterial pathogens. The expression of MIF at sites of inflammation suggests a role as mediator in regulating the function of macrophages in host defense. Counteracts the anti-inflammatory activity of glucocorticoids. Has phenylpyruvate tautomerase and dopachrome tautomerase activity (in vitro), but the physiological substrate is not known. It is not clear whether the tautomerase activity has any physiological relevance, and whether it is important for cytokine activity (By similarity).

Reactions:
4-Hydroxyphenylpyruvic acid => 2-Hydroxy-3-(4-hydroxyphenyl)propenoic acid

Associated metabolites:
Phenylpyruvic acid; L-Dopachrome; 5,6-Dihydroxyindole; Enol-phenylpyruvate